(S)-2-hydroxy-acid oxidase
Rhea reaction RHEA:25311

Enzyme classification: EC 1.1.3.15, (S)-2-hydroxy-acid oxidase
Equation: glycolate + O2 = glyoxylate + H2O2
Left side:
- glycolate: CHEBI:29805; formula C2H3O3, charge -1; SMILES O=C([O-])CO
- O2 [dioxygen]: CHEBI:15379; formula O2, charge 0; SMILES O=O
Right side:
- glyoxylate: CHEBI:36655; formula C2HO3, charge -1; SMILES O=CC(=O)[O-]
- H2O2 [hydrogen peroxide]: CHEBI:16240; formula H2O2, charge 0; SMILES OO
Reaction SMILES (left to right): O=C([O-])CO.O=O>>[H]C(=O)C(=O)[O-].[H]OO[H]
Status: approved, chemically balanced.
Gene Ontology function: GO:0047639 alcohol oxidase activity
Cross-references: Reactome R-HSA-389842.7; MetaCyc RXN-969; KEGG R00475
Specific form of: a primary alcohol + O2 = an aldehyde + H2O2 (RHEA:19829); a 2-hydroxy carboxylate + O2 = a 2-oxocarboxylate + H2O2 (RHEA:67936)

Enzymes curated in Swiss-Prot (21 proteins, 13 organisms):
- Alicycliphilus denitrificans (strain DSM 14773 / CIP 107495 / K601): Alide2_0580, L-lactate oxidase (F4G5A4; experimental; PMID:34555022)
- Arabidopsis thaliana (Mouse-ear cress): GLO5, Glycolate oxidase 3 (O49506; physiological direction left-to-right; by similarity); GLO1, Glycolate oxidase 1 (Q9LRR9; physiological direction left-to-right; experimental; PMID:25416784); GLO2, Glycolate oxidase 2 (Q9LRS0; physiological direction left-to-right; experimental; PMID:21828292, PMID:25416784)
- Lactobacillus jensenii: F6H94_08130, L-lactate oxidase (A0A5N1I561; experimental; PMID:34555022)
- Oryza sativa subsp. japonica (Rice): GLO1, Glycolate oxidase 1 (Q10CE4; physiological direction left-to-right; experimental; PMID:16595582); GLO5, Glycolate oxidase 5 (Q6YT73; physiological direction left-to-right; by similarity); GLO3, Glycolate oxidase 3 (Q7FAS1; physiological direction left-to-right; by similarity); GLO2, Glycolate oxidase 2 (Q7XPR4; physiological direction left-to-right; by similarity)
- Roseobacter sp. (strain GAI101): RGAI101_4115, L-lactate oxidase (B7RR92; experimental; PMID:34555022)
- Spinacia oleracea (Spinach): Glycolate oxidase (P05414; physiological direction left-to-right; experimental; PMID:1324737, PMID:7705356)
- Talaromyces stipitatus (strain ATCC 10500 / CBS 375.48 / QM 6759 / NRRL 1006) (Penicillium stipitatum): TSTA_043820, L-lactate dehydrogenase (cytochrome) (B8MKR3; experimental; PMID:34555022)
- Zea mays (Maize): GO1, Glycolate oxidase 1 (A0A3L6E0R4; physiological direction left-to-right; experimental; PMID:25416784)
- Dictyostelium discoideum (Social amoeba): haox, 2-Hydroxyacid oxidase (Q54E41; physiological direction left-to-right; by similarity)
- Homo sapiens (Human): HAO1, 2-Hydroxyacid oxidase 1 (Q9UJM8; physiological direction left-to-right; curator inference; PMID:10777549, PMID:10978532, PMID:17669354, PMID:18215067)
- Mus musculus (Mouse): Hao1, 2-Hydroxyacid oxidase 1 (Q9WU19; physiological direction left-to-right; curator inference; PMID:9891009)
- Oryza sativa subsp. indica (Rice): GLO1, Glycolate oxidase 1 (B8AKX6; physiological direction left-to-right; by similarity); GLO3, Glycolate oxidase 3 (B8AUI3; physiological direction left-to-right; by similarity); GLO5, Glycolate oxidase 5 (B8B7C5; physiological direction left-to-right; by similarity); GLO2, Glycolate oxidase 2 (Q01KC2; physiological direction left-to-right; by similarity)
- Rattus norvegicus (Rat): Hao1, 2-Hydroxyacid oxidase 1 (B0BNF9; physiological direction left-to-right; by similarity)

Literature: PMID:17669354, PMID:18215067, PMID:34555022
